Organism: Homo sapiens

## Subunits
Ring finger protein 20 (RNF20, UniProt Q5VTR2), EC 6.3.2.-
E3 ubiquitin-protein ligase BRE1B (RNF40, UniProt O75150), EC 6.3.2.-. Component of the RNF20/40 E3 ubiquitin-protein ligase complex that mediates monoubiquitination of 'Lys-120' of histone H2B (H2BK120ub1). H2BK120ub1 gives a specific tag for epigenetic transcriptional activation and is also prerequisite for histone H3 'Lys-4' and 'Lys-79' methylation (H3K4me and H3K79me, respectively). It thereby plays a central role in histone code and gene regulation. The RNF20/40 complex forms a H2B ubiquitin ligase complex in cooperation with the E2 enzyme UBE2A or UBE2B; reports about the cooperation with UBE2E1/UBCH are contradictory. Required for transcriptional activation of Hox genes.
Ubiquitin-conjugating enzyme E2 E1 (UBE2E1, UniProt P51965), EC 6.3.2.19. Accepts ubiquitin from the E1 complex and catalyzes its covalent attachment to other proteins. Catalyzes the covalent attachment of ISG15 to other proteins. Mediates the selective degradation of short-lived and abnormal proteins. In vitro also catalyzes 'Lys-48'-linked polyubiquitination.

Enzyme or complex: RNF20-RNF40-UbE2E1 complex